Organism: Homo sapiens
Source: miRTarBase
Content: experimentally tested microRNA to target interactions; genes are those of the organism named

Weak evidence from HITS-CLIP, PMID 19536157 (3):
CENPH PARD3B CFAP410

Weak evidence from HITS-CLIP, PMID 21572407 (1):
IGF2BP1

Weak evidence from HITS-CLIP, PMID 23313552 (4):
THAP6, CTNNB1, SLC43A3, LHX4

Weak evidence from HITS-CLIP, PMID 23824327 (9):
- CELF1 (CUGBP Elav-like family member 1)
- DVL1 (dishevelled segment polarity protein 1)
- KRT74 (keratin 74)
- NAV1 (neuron navigator 1)
- NDUFB5 (NADH:ubiquinone oxidoreductase subunit B5)
- PDP2 (pyruvate dehydrogenase phosphatase catalytic subunit 2)
- SYNJ2 (synaptojanin 2)
- TIGD6 (tigger transposable element derived 6)
- TMED8 (transmembrane p24 trafficking protein family member 8)

Weak evidence from HITS-CLIP, PMID 27418678 (3):
THRA, RNF121, IL40

Weak evidence from HITS-CLIP, PMID 28735896 (2):
AKR1A1, AIRE

Weak evidence from PAR-CLIP, PMID 20371350 (8):
- SULT1B1 (sulfotransferase family 1B member 1)
- SLC29A1 (solute carrier family 29 member 1 (Augustine blood group))
- EIF4E (eukaryotic translation initiation factor 4E)
- ENTPD4 (ectonucleoside triphosphate diphosphohydrolase 4)
- LDHD (lactate dehydrogenase D)
- KIAA1191 (KIAA1191)
- BTF3L4 (basic transcription factor 3 like 4)
- ARID1A (AT-rich interaction domain 1A)

Weak evidence from PAR-CLIP, PMID 21572407 (8):
- ARF6 (ARF GTPase 6)
- FYTTD1 (forty-two-three domain containing 1)
- LAPTM4A (lysosomal protein transmembrane 4 alpha)
- ZNF678 (zinc finger protein 678)
- PPIC (peptidylprolyl isomerase C)
- PLEKHM3 (pleckstrin homology domain containing M3)
- KBTBD6 (kelch repeat and BTB domain containing 6)
- PABIR2 (PABIR family member 2)

Weak evidence from PAR-CLIP, PMID 22012620 (2):
ALG10B, MYCN

Weak evidence from PAR-CLIP, PMID 23446348 (5):
- DYNLL2 (dynein light chain LC8-type 2)
- FRK (fyn related Src family tyrosine kinase)
- KRTAP5-6 (keratin associated protein 5-6)
- SESN2 (sestrin 2)
- SFT2D2 (SFT2 domain containing 2)

Weak evidence from PAR-CLIP, PMID 23592263 (16):
- PHF12 (PHD finger protein 12)
- FRMPD3 (FERM and PDZ domain containing 3)
- KLHL25 (kelch like family member 25)
- POTED (POTE ankyrin domain family member D)
- MXRA8 (matrix remodeling associated 8)
- RAP1GDS1 (Rap1 GTPase-GDP dissociation stimulator 1)
- CDK6 (cyclin dependent kinase 6)
- RGMB (repulsive guidance molecule BMP co-receptor b)
- KLHL28 (kelch like family member 28)
- MRPS27 (mitochondrial ribosomal protein S27)
- BCL2L11 (BCL2 like 11)
- EDEM3 (ER degradation enhancing alpha-mannosidase like protein 3)
- LNPK (lunapark, ER junction formation factor)
- BBX (BBX high mobility group box domain containing)
- CYTH3 (cytohesin 3)
- TAF1D (TATA-box binding protein associated factor, RNA polymerase I subunit D)

Weak evidence from PAR-CLIP, PMID 24398324 (1):
- NRBF2 (nuclear receptor binding factor 2)

Weak evidence from PAR-CLIP, PMID 26701625 (13):
- NFE2L1 (NFE2 like bZIP transcription factor 1)
- AP2B1 (adaptor related protein complex 2 subunit beta 1)
- LRRC59 (leucine rich repeat containing 59)
- HIGD2A (HIG1 hypoxia inducible domain family member 2A)
- DDX6 (DEAD-box helicase 6)
- SHANK3 (SH3 and multiple ankyrin repeat domains 3)
- BCL2L1 (BCL2 like 1)
- EIF2S3 (eukaryotic translation initiation factor 2 subunit gamma)
- PTPRJ (protein tyrosine phosphatase receptor type J)
- DDA1 (DET1 and DDB1 associated 1)
- GTF3C1 (general transcription factor IIIC subunit 1)
- CASKIN2 (CASK interacting protein 2)
- FOSL1 (FOS like 1, AP-1 transcription factor subunit)

Weak evidence from PAR-CLIP, PMID 27292025 (4):
- CAPZA1 (capping actin protein of muscle Z-line subunit alpha 1)
- CD9 (CD9 molecule)
- DGAT2L6 (diacylglycerol O-acyltransferase 2 like 6)
- GIGYF1 (GRB10 interacting GYF protein 1)

microRNA: hsa-miR-3688-5p
